MNXR169069: reaction in the MetaNetX namespace

Reaction: N(6)-dimethyladenosine(1914)/N(6)-dimethyladenosine(1915) in 18S rRNA (MNXM1090374) + 4 S-adenosyl-L-homocysteine (MNXM1102167) = adenosine(1914)/adenosine(1915) in 18S rRNA (MNXM1090375) + 4 S-adenosyl-L-methionine (MNXM1363767)
Not balanced or not checked.
Compounds:
- N(6)-dimethyladenosine(1914)/N(6)-dimethyladenosine(1915) in 18S rRNA (MNXM1090374; rheaG:11868)
- S-adenosyl-L-homocysteine (MNXM1102167; chebi:57856), C14H20N6O5S, charge 0, SMILES NC1=NC=NC2=C1N=CN2[C@@H]1O[C@H](CSCC[C@H]([NH3+])C(=O)[O-])[C@@H](O)[C@H]1O
- adenosine(1914)/adenosine(1915) in 18S rRNA (MNXM1090375; rheaG:11869)
- S-adenosyl-L-methionine (MNXM1363767; chebi:59789), C15H23N6O5S, charge 1, SMILES C[S+](CC[C@H]([NH3+])C(=O)[O-])C[C@H]1O[C@@H](N2C=NC3=C2N=CN=C3N)[C@H](O)[C@@H]1O

The same reaction in each source database:
- Rhea 47644: adenosine(1914)/adenosine(1915) in 18S rRNA + 4 S-adenosyl-L-methionine = N(6)-dimethyladenosine(1914)/N(6)-dimethyladenosine(1915) in 18S rRNA + 4 S-adenosyl-L-homocysteine + 4 H(+)
